# Sermetacin (USAN/INN)
KEGG drug D05830

[Properties]
- Formula: C22H21ClN2O6
- Exact mass: 444.1088
- Mol weight: 444.8649

[Efficacy]
- Anti-inflammatory

[Class]
- Anti-inflammatory
- DG01504  Nonsteroidal anti-inflammatory drug (NSAID)
- DG01906  Anti-inflammatory drug, acetic acid derivatives

[Classification]
- Drug groups > Anti-inflammatory > DG01504  Nonsteroidal anti-inflammatory drug (NSAID) > DG01906  Anti-inflammatory drug, acetic acid derivatives

[Cross-references]
- CAS: 57645-05-3
- PubChem: 47207491
- LigandBox: D05830
- NIKKAJI: J14.534C
